Pathway figure: Proposed gut–brain pathways mediating postoral sugar and fat appetition in mice
Paper: Learning of food preferences: mechanisms and implications for obesity & metabolic diseases. Hans-Rudolf Berthoud, et al. Int J Obes (Lond). 2021;45(10):2156-2168. PMC8455326, F4
Candidate Homo sapiens genes, from OCR of the figure and alias matching: FAS, NTS, BLM
Candidate Mus musculus genes, from OCR of the figure and alias matching: Fas, Br, Nts, Blm

Caption: (1) SGLT1-mediated glucose transport across the brush border membrane leads to enterocyte depolarization and the release of glutamate from neuropod cells reaching into the lamina propria. The synaptically released glutamate excites glutamate receptors located on sensory nerve terminals originating from unknown vagal afferent neuron populations in both the left and right nodose ganglia and projecting through both left and right cervical vagus []. (2) Glucose activates via SGLT1 a selective population of vagal afferent neurons and in turn a selective population of proenkephalin-expressing neurons in the left and right NTS []. (3) Glucose metabolism can influence brain reward circuitries by an unknown metabolic sensor and pathway []. (4) After absorption and reaching the hepatic-portal vein and liver, glucose activates the mesolimbic dopamine system by acting in an unknown fashion on sensory terminals of vagal afferent fibers passing through the common hepatic branch associated with the left cervical vagus []. (Note that these authors speculate that the postoral sucrose may act on neuropod cells or hepatic-portal sensors, admit that there must be pathways in addition to the hepatic vagus; and their outcome behavior is operant sugar seeking) (5) The presence of intestinal glucose is signaled in an SGLT1-dependent fashion via dorsal root afferent neurons passing through the celiac ganglia to inhibit hypothalamic AgRP neurons []. (Note that there was no preference testing in this study). Inhibiting AgRP neurons conditions flavor preferences []. (6) Fatty acids (FA) derived from dietary fat acting in part on intestinal GPR40 and GPR120 sensors signal brain reward circuits via undefined pathways to condition CS+ flavor preferences and promote fat-seeking behavior []. (7) Dietary fat acting on unspecified intestinal sensors activate brain reward systems via CCK-sensitive vagal afferent fibers passing through the right nodose ganglion to condition relative preferences for dilute or concentrated fat emulsions and promote operant fat-seeking behavior []. (8) Dietary fat acting on unspecified intestinal sensors via vagal afferent neurons to inhibit hypothalamic AgRP neurons []. Note that studies in rats indicate that the upper small intestine is partially innervated by vagal fibers traveling in all the anterior and posterior celiac, the anterior and posterior gastric, as well as the gastroduodenal branch dividing from the common hepatic branch [].
